ATG16L2 (ATG16 autophagy related 16-like 2 (S. cerevisiae))
Signalling relations curated in SPIKE. Organism: Homo sapiens.

Upstream: MYC inhibits (-) ATG16L2 by transcription regulation. MYC putative target genes [Zeller 2006, PMID 17093053]